Possible Homo sapiens genes, matched automatically to the figure's text: ERBB4, BACE1, EGF, NRG1, NRG3

Caption: Schematic of neuregulin-ERBB4 signaling showing the roles of the products of the selected genes. The γ-secretase multiprotein complex is constructed from the products of the genes: PSEN1, PSEN2, APH1A, APH1B, PSENEN and NCSTN. The cleavage of NRG3 by BACE1 is hypothesized and has not been shown experimentally.
Paper: Multiple variants aggregate in the neuregulin signaling pathway in a subset of schizophrenia patients. A Hatzimanolis, et al. Transl Psychiatry. 2013 May;3(5):e264. PMC3669920, Figure 1
Pathway figure: Schematic of neuregulin-ERBB4 signaling showing the roles of the products of the selected genes
